Regulator: EIF2AK2 (eukaryotic translation initiation factor 2 alpha kinase 2)
Organism: Homo sapiens
Source: CollecTRI2
Regulator class: candidate transcription cofactor
Content: signed links from curated resources and from text mining of abstracts (ExTRI2); counts in brackets are statements of an increase or a decrease

Activated targets (126):
- AIM2 (absent in melanoma 2): ExTRI2 (3 up, 0 down); PMID 22945351, 27779186, 27471628
- AKT1 (AKT serine/threonine kinase 1): ExTRI2 (6 up, 1 down); PMID 16924232, 37250154, 18164587, 19507191, 27994435, 22275310, 29658572
- APP (amyloid beta precursor protein): ExTRI2; PMID 25687824
- ATF3 (activating transcription factor 3): ExTRI2; PMID 16613840, 17158706
- ATF4 (activating transcription factor 4): ExTRI2 (8 up, 3 down); PMID 26400930, 35443029, 28300830, 32128359, 23441162, 25159668, 34900537, 27373828 and 1 more
- BACE1 (beta-secretase 1): ExTRI2 (7 up, 2 down); PMID 21738672, 26987953, 22306812, 34282704, 25687824, 25706765
- BAK1 (BCL2 antagonist/killer 1): ExTRI2; PMID 29348517
- BAX (BCL2 associated X, apoptosis regulator): ExTRI2 (5 up, 2 down); PMID 34212271, 11232238, 9843495, 27929137, 21468538, 28904368
- CAMK2G (calcium/calmodulin dependent protein kinase II gamma): ExTRI2; PMID 15649892
- CASP1 (caspase 1): ExTRI2 (5 up, 0 down); PMID 31951974, 36418464, 31354329, 31474337
- CASP12 (caspase 12 (gene/pseudogene)): ExTRI2; PMID 38123563
- CASP3 (caspase 3): ExTRI2 (2 up, 0 down); PMID 26551926, 27929137, 17928446
- CASP8 (caspase 8): ExTRI2 (5 up, 0 down); PMID 21071594, 12130683
- CASP9 (caspase 9): ExTRI2; PMID 12372609
- CCL17 (C-C motif chemokine ligand 17): ExTRI2; PMID 29658572
- CCL22 (C-C motif chemokine ligand 22): ExTRI2; PMID 29658572
- CCL5 (C-C motif chemokine ligand 5): ExTRI2 (6 up, 0 down); PMID 11861845, 12600836, 21504114
- CD80 (CD80 molecule): ExTRI2; PMID 21994357
- CD86 (CD86 molecule): ExTRI2; PMID 21994357
- CDKN1B (cyclin dependent kinase inhibitor 1B): ExTRI2 (2 up, 1 down); PMID 23597922, 24342611
- CEBPB (CCAAT enhancer binding protein beta): ExTRI2 (2 up, 0 down); PMID 21988375, 26646662
- CHAC1 (ChaC glutathione specific gamma-glutamylcyclotransferase 1): ExTRI2; PMID 33301427
- CIRBP (cold inducible RNA binding protein): ExTRI2; PMID 36211820
- CREB1 (cAMP responsive element binding protein 1): ExTRI2; PMID 9383845
- CRH (corticotropin releasing hormone): ExTRI2; PMID 26585788
- CXCL1 (C-X-C motif chemokine ligand 1): ExTRI2 (2 up, 0 down); PMID 16502342
- CXCL10 (C-X-C motif chemokine ligand 10): ExTRI2; PMID 16265667
- CXCL16 (C-X-C motif chemokine ligand 16): ExTRI2; PMID 27826097
- CXCL8 (C-X-C motif chemokine ligand 8): ExTRI2 (10 up, 0 down); PMID 18599499, 18653246, 20181660, 12600836, 16265667
- CYBA (cytochrome b-245 alpha chain): ExTRI2; PMID 19660816
- DDIT3 (DNA damage inducible transcript 3): ExTRI2 (13 up, 0 down); PMID 21186267, 21135141, 22228470, 23678184, 17652745, 28300830, 28267207, 21901118 and 5 more
- DDIT4 (DNA damage inducible transcript 4): ExTRI2 (2 up, 0 down); PMID 19210572, 33301427
- EGR1 (early growth response 1): ExTRI2; PMID 31733451
- EIF2A (eukaryotic translation initiation factor 2A): ExTRI2 (9 up, 2 down); PMID 23259068, 8887567, 33749640, 17005695, 22355110, 23441162, 12963425, 25798539 and 15 more
- EIF4B (eukaryotic translation initiation factor 4B): ExTRI2; PMID 26646662
- ELF2 (E74 like ETS transcription factor 2): ExTRI2; PMID 21545731
- ENPP2 (ectonucleotide pyrophosphatase/phosphodiesterase 2): ExTRI2 (5 up, 0 down); PMID 19027716, 22314276
- FADD (Fas associated via death domain): ExTRI2 (2 up, 0 down); PMID 19889624, 20353946
- FAS (Fas cell surface death receptor): ExTRI2 (9 up, 0 down); PMID 8741675, 11232238, 10951573, 8892939, 9843495, 10373514
- FBP1 (fructose-bisphosphatase 1): ExTRI2; PMID 36646150
- FCGR1A (Fc gamma receptor Ia): ExTRI2 (3 up, 0 down); PMID 16516295
- FGF21 (fibroblast growth factor 21): ExTRI2; PMID 38212382
- FOS (Fos proto-oncogene, AP-1 transcription factor subunit): ExTRI2 (5 up, 2 down); PMID 11350938, 23844083, 25004084, 9442091, 7531699
- FUT3 (fucosyltransferase 3 (Lewis blood group)): ExTRI2 (2 up, 0 down); PMID 19349624
- FUT5 (fucosyltransferase 5): ExTRI2 (2 up, 0 down); PMID 19349624
- FUT6 (fucosyltransferase 6): ExTRI2 (3 up, 0 down); PMID 19349624, 20039087
- GDF15 (growth differentiation factor 15): ExTRI2 (2 up, 0 down); PMID 37270567, 20130018
- GSK3B (glycogen synthase kinase 3 beta): ExTRI2; PMID 22484461, 21029237
- HMGB1 (high mobility group box 1): ExTRI2 (3 up, 0 down); PMID 31474337, 23835906, 26052716
- HSP90B1 (heat shock protein 90 beta family member 1): ExTRI2 (3 up, 0 down); PMID 17612505
- HSPA4 (heat shock protein family A (Hsp70) member 4): ExTRI2 (5 up, 0 down); PMID 12207033
- HSPB2 (heat shock protein family B (small) member 2): ExTRI2; PMID 22228470
- IBSP (integrin binding sialoprotein): ExTRI2; PMID 19230833
- ICAM1 (intercellular adhesion molecule 1): ExTRI2; PMID 21994357
- IDO1 (indoleamine 2,3-dioxygenase 1): ExTRI2 (3 up, 0 down); PMID 19353519, 10714548
- IFIT1 (interferon induced protein with tetratricopeptide repeats 1): ExTRI2; PMID 26146465
- IFNA1 (interferon alpha 1): ExTRI2 (9 up, 2 down); PMID 20485506, 7568028, 17686861, 14517063, 11124948, 10745229, 15528327, 23314571
- IFNA8 (interferon alpha 8): ExTRI2 (2 up, 0 down); PMID 17142740
- IFNB1 (interferon beta 1): ExTRI2 (38 up, 6 down); PMID 36651716, 12942087, 23372823, 30323812, 22948139, 14517063, 19846517, 26146465 and 22 more
- IFNG (interferon gamma): ExTRI2; PMID 16474427, 25297997
- IGHE (immunoglobulin heavy constant epsilon): ExTRI2 (2 up, 0 down); PMID 9445015
- IL10 (interleukin 10): ExTRI2 (9 up, 2 down); PMID 18625702, 20171114, 35993771, 24642385, 22359543, 15907845, 23894643, 21447195 and 1 more
- IL18 (interleukin 18): ExTRI2; PMID 27471628
- IL1A (interleukin 1 alpha): ExTRI2 (2 up, 0 down); PMID 10899117, 21504114
- IL1B (interleukin 1 beta): ExTRI2 (24 up, 0 down); PMID 31951974, 33101273, 36418464, 31354329, 30794626, 34223639, 29658572, 27920257 and 10 more
- IL1RN (interleukin 1 receptor antagonist): ExTRI2 (2 up, 0 down); PMID 19559408
- IL6 (interleukin 6): ExTRI2 (15 up, 1 down); PMID 20171114, 36105611, 11483745, 18602807, 19230833, 37550110, 9383845, 10944112 and 5 more
- INHBA (inhibin subunit beta A): ExTRI2; PMID 19369349
- IRF1 (interferon regulatory factor 1): ExTRI2 (2 up, 0 down); PMID 17158706, 9029159, 35836797
- ISG15 (ISG15 ubiquitin like modifier): ExTRI2 (2 up, 0 down); PMID 22022264, 34372519
- ITGAL (integrin subunit alpha L): ExTRI2; PMID 21994357
- ITGB3 (integrin subunit beta 3): ExTRI2; PMID 26269597
- JAG1 (jagged canonical Notch ligand 1): ExTRI2; PMID 35401837
- JUN (Jun proto-oncogene, AP-1 transcription factor subunit): ExTRI2 (3 up, 1 down); PMID 23844083, 30091670, 9442091
- LGALS3 (galectin 3): ExTRI2; PMID 9029159
- LPAR3 (lysophosphatidic acid receptor 3): ExTRI2 (2 up, 0 down); PMID 22314276
- MAP2K4 (mitogen-activated protein kinase kinase 4): ExTRI2 (2 up, 0 down); PMID 10611240
- MAP2K6 (mitogen-activated protein kinase kinase 6): ExTRI2 (3 up, 0 down); PMID 15229216
- MAPK14 (mitogen-activated protein kinase 14): ExTRI2 (6 up, 1 down); PMID 10944112, 18840762, 18164587, 15229216, 11333890, 16924232, 11752661, 19321614
- MAPK8 (mitogen-activated protein kinase 8): ExTRI2 (7 up, 0 down); PMID 16924232, 10611240, 37250154, 11752661, 22314276, 19321614, 24342611
- METAP2 (methionyl aminopeptidase 2): ExTRI2; PMID 19660816
- MIF (macrophage migration inhibitory factor): ExTRI2; PMID 18490711
- MMP13 (matrix metallopeptidase 13): ExTRI2 (3 up, 0 down); PMID 28869834
- MMP9 (matrix metallopeptidase 9): ExTRI2 (2 up, 1 down); PMID 30685091, 36432152, 31740405
- MX1 (MX dynamin like GTPase 1): ExTRI2 (2 up, 0 down); PMID 34372519, 10745229, 17407708
- NFE2L2 (NFE2 like bZIP transcription factor 2): ExTRI2; PMID 28959260
- NLRC4 (NLR family CARD domain containing 4): ExTRI2; PMID 22945351
- NLRP1 (NLR family pyrin domain containing 1): ExTRI2 (2 up, 0 down); PMID 31125603, 22945351
- NLRP3 (NLR family pyrin domain containing 3): ExTRI2 (9 up, 2 down); PMID 33101273, 36418464, 31354329, 26794869, 27929137, 37250154, 22945351, 31474337 and 1 more
- NOS2 (nitric oxide synthase 2): ExTRI2 (19 up, 3 down); PMID 23401008, 11272138, 10878375, 27920257, 21463677, 15063753, 29658572, 10899117 and 5 more
- NTRK2 (neurotrophic receptor tyrosine kinase 2): ExTRI2; PMID 22533963
- NUP62 (nucleoporin 62): ExTRI2; PMID 28959260
- OAS1 (2'-5'-oligoadenylate synthetase 1): ExTRI2; PMID 26146465
- PLA2G6 (phospholipase A2 group VI): ExTRI2; PMID 12167650
- PPP2R5A (protein phosphatase 2 regulatory subunit B'alpha): ExTRI2; PMID 18957415
- PRKAA2 (protein kinase AMP-activated catalytic subunit alpha 2): ExTRI2; PMID 25798539
- PRKRA (protein activator of interferon induced protein kinase EIF2AK2): ExTRI2; PMID 22214662
- PROK2 (prokineticin 2): ExTRI2 (3 up, 0 down); PMID 36547092, 26477583, 25685780
- PTGS2 (prostaglandin-endoperoxide synthase 2): ExTRI2 (3 up, 2 down); PMID 12517975, 17850766, 30685091
- PTPA (protein phosphatase 2 phosphatase activator): ExTRI2; PMID 24013665, 10866685, 30275201
- RAX (retina and anterior neural fold homeobox): ExTRI2; PMID 21897745, 22214662
- RIGI (RNA sensor RIG-I): ExTRI2 (3 up, 1 down); PMID 22067459, 16291516, 22022264, 34003254
- RIPK1 (receptor interacting serine/threonine kinase 1): ExTRI2; PMID 25715336
- RNASEL (ribonuclease L): ExTRI2 (2 up, 0 down); PMID 26146465, 38085817
- RNF213 (ring finger protein 213): ExTRI2 (2 up, 0 down); PMID 26278786, 32342250
- RUNX2 (RUNX family transcription factor 2): ExTRI2 (2 up, 0 down); PMID 16216244, 22484461
- S100A1 (S100 calcium binding protein A1): ExTRI2; PMID 19201880
- SELE (selectin E): ExTRI2 (5 up, 0 down); PMID 10657661
- SNCA (synuclein alpha): ExTRI2; PMID 29501855
- SOD1 (superoxide dismutase 1): ExTRI2 (2 up, 0 down); PMID 21846836, 35154115
- SP7 (Sp7 transcription factor): ExTRI2; PMID 19230833
- SPP1 (secreted phosphoprotein 1): ExTRI2; PMID 19230833
- SRC (SRC proto-oncogene, non-receptor tyrosine kinase): ExTRI2; PMID 27226571
- STAT1 (signal transducer and activator of transcription 1): ExTRI2 (7 up, 3 down); PMID 36105611, 23180319, 35312140, 22214662, 19230833, 9135145, 10231376, 16431927 and 3 more
- STC2 (stanniocalcin 2): ExTRI2; PMID 21545732
- TAT (tyrosine aminotransferase): ExTRI2 (2 up, 0 down); PMID 10400814, 37239334
- TBK1 (TANK binding kinase 1): ExTRI2; PMID 37764935
- TGFB1 (transforming growth factor beta 1): ExTRI2; PMID 36796878
- TNF (tumor necrosis factor): ExTRI2 (11 up, 1 down); PMID 36105611, 14500677, 12055262, 10617576, 24463368, 11581385, 15898987, 17690330 and 4 more
- TNFRSF1A (TNF receptor superfamily member 1A): ExTRI2; PMID 9843495
- TNFSF13B (TNF superfamily member 13b): ExTRI2 (2 up, 0 down); PMID 19337998
- TP53 (tumor protein p53): ExTRI2 (10 up, 2 down); PMID 22214662, 11232238, 33749640, 26446704, 10082513, 27647657, 10348343, 9737981 and 6 more
- TRIB3 (tribbles pseudokinase 3): ExTRI2; PMID 33301427
- TRPV1 (transient receptor potential cation channel subfamily V member 1): ExTRI2; PMID 18615143
- TSLP (thymic stromal lymphopoietin): ExTRI2; PMID 19767083
- VEGFA (vascular endothelial growth factor A): ExTRI2 (4 up, 0 down); PMID 25587101, 35401837, 28362919

Repressed targets (50):
- EIF2S1 (eukaryotic translation initiation factor 2 subunit alpha): ExTRI2; PMID 32128359, 21194456, 1696720
- IFNAR1 (interferon alpha and beta receptor subunit 1): ExTRI2; PMID 38085817
- ARG1 (arginase 1): ExTRI2; PMID 29658572
- YAP1 (Yes1 associated transcriptional regulator): ExTRI2; PMID 34348154
- HIF1A (hypoxia inducible factor 1 subunit alpha): ExTRI2 (0 up, 7 down); PMID 20924113, 37615898
- UCP1 (uncoupling protein 1): ExTRI2; PMID 38212382
- CLPP (caseinolytic mitochondrial matrix peptidase proteolytic subunit): ExTRI2; PMID 37463546
- HSPD1 (heat shock protein family D (Hsp60) member 1): ExTRI2 (1 up, 1 down); PMID 37463546, 21997551
- ITGA1 (integrin subunit alpha 1): ExTRI2; PMID 32813746
- GLB1 (galactosidase beta 1): ExTRI2 (3 up, 1 down); PMID 8553571, 12207033
- BCL2L1 (BCL2 like 1): ExTRI2; PMID 17804700
- STAT3 (signal transducer and activator of transcription 3): ExTRI2 (1 up, 2 down); PMID 16431927, 11350938
- MCL1 (MCL1 apoptosis regulator, BCL2 family member): ExTRI2; PMID 21977009, 29348517
- STX5 (syntaxin 5): ExTRI2; PMID 26546271
- SIRT1 (sirtuin 1): ExTRI2 (0 up, 3 down); PMID 29906232
- ITGA11 (integrin subunit alpha 11): ExTRI2 (1 up, 1 down); PMID 16697656
- YTHDF2 (YTH N6-methyladenosine RNA binding protein F2): ExTRI2; PMID 36916936
- INS (insulin): ExTRI2; PMID 32256145
- NFKBIA (NFKB inhibitor alpha): ExTRI2 (0 up, 2 down); PMID 19596385, 22948139
- EIF2AK4 (eukaryotic translation initiation factor 2 alpha kinase 4): ExTRI2; PMID 37684277
- ASPM (assembly factor for spindle microtubules): ExTRI2 (0 up, 2 down); PMID 18728014
- ATM (ATM serine/threonine kinase): ExTRI2; PMID 26202421
- IRS1 (insulin receptor substrate 1): ExTRI2 (1 up, 1 down); PMID 20685959, 26698173, 24150608, 29795582
- EIF2AK3 (eukaryotic translation initiation factor 2 alpha kinase 3): ExTRI2; PMID 20070307, 32197325
- TPT1 (tumor protein, translationally-controlled 1): ExTRI2 (0 up, 2 down); PMID 19901967
- CDK1 (cyclin dependent kinase 1): ExTRI2; PMID 20395957
- GH1 (growth hormone 1): ExTRI2; PMID 26141394
- PTPN2 (protein tyrosine phosphatase non-receptor type 2): ExTRI2 (1 up, 1 down); PMID 16431927, 20924113
- CDKN1A (cyclin dependent kinase inhibitor 1A): ExTRI2 (1 up, 2 down); PMID 19223463, 10082513, 22214662
- KDM4C (lysine demethylase 4C): ExTRI2; PMID 31888886
- IFNA4 (interferon alpha 4): ExTRI2; PMID 21307186
- CD4 (CD4 molecule): ExTRI2, TRRUST (0 up, 2 down); PMID 8995707
- TMEM117 (transmembrane protein 117): ExTRI2; PMID 37658976
- EPHA2 (EPH receptor A2): ExTRI2; PMID 23370317
- MYC (MYC proto-oncogene, bHLH transcription factor): ExTRI2 (0 up, 2 down); PMID 24347309, 25004084, 9804832
- PYCARD (PYD and CARD domain containing): ExTRI2; PMID 34540200
- MDM2 (MDM2 proto-oncogene): ExTRI2 (1 up, 1 down); PMID 19223463, 10082513
- ERBB2 (erb-b2 receptor tyrosine kinase 2): ExTRI2; PMID 31086176
- CXCL12 (C-X-C motif chemokine ligand 12): ExTRI2; PMID 35401837
- IRF3 (interferon regulatory factor 3): ExTRI2 (5 up, 2 down); PMID 18927075, 38085817, 23092889, 23372823
- PPP1R15A (protein phosphatase 1 regulatory subunit 15A): ExTRI2 (1 up, 2 down); PMID 22615568, 19776135, 37517582, 34930429
- KITLG (KIT ligand): ExTRI2; PMID 35401837
- VTRNA2-1 (vault RNA 2-1): ExTRI2; PMID 9383845
- CCND1 (cyclin D1): ExTRI2 (1 up, 3 down); PMID 36683218, 23784735, 12354750, 18418049, 18063576
- BCL2 (BCL2 apoptosis regulator): ExTRI2 (2 up, 4 down); PMID 34799660, 21901118, 19259124, 21977009, 28904368
- IVNS1ABP (influenza virus NS1A binding protein): ExTRI2; PMID 34496248
- IFNA5 (interferon alpha 5): ExTRI2; PMID 21307186
- IGF1 (insulin like growth factor 1): ExTRI2 (1 up, 2 down); PMID 11796507
- TMED2 (transmembrane p24 trafficking protein 2): ExTRI2; PMID 15957958
- CDH5 (cadherin 5): ExTRI2; PMID 38076809

Targets with no sign in the literature, given a positive sign by the database's default rules (27):
- ATF2 (activating transcription factor 2): ExTRI2; PMID 10657661
- BECN1 (beclin 1): ExTRI2; PMID 23115300
- C9orf72 (C9orf72-SMCR8 complex subunit): ExTRI2; PMID 32690681
- DICER1 (dicer 1, ribonuclease III): ExTRI2; PMID 19771399
- EIF2S2 (eukaryotic translation initiation factor 2 subunit beta): ExTRI2; PMID 33026257
- GSN (gelsolin): ExTRI2; PMID 22633459
- HBB (hemoglobin subunit beta): ExTRI2; PMID 28374749
- IARS1 (isoleucyl-tRNA synthetase 1): ExTRI2; PMID 20685959
- IFNL1 (interferon lambda 1): ExTRI2; PMID 27560627
- IKBKB (inhibitor of nuclear factor kappa B kinase subunit beta): ExTRI2; PMID 29795582
- IL13 (interleukin 13): ExTRI2; PMID 15898987
- IL24 (interleukin 24): ExTRI2; PMID 35148201
- ILF3 (interleukin enhancer binding factor 3): ExTRI2; PMID 10400669, 11438536, 11161820
- IRS2 (insulin receptor substrate 2): ExTRI2, TRRUST; PMID 20685959
- KRR1 (KRR1 small subunit processome component): ExTRI2; PMID 18038796
- LIN28A (lin-28 RNA binding posttranscriptional regulator A): ExTRI2; PMID 23824540
- MAPK1 (mitogen-activated protein kinase 1): ExTRI2; PMID 15907845
- MAPT (microtubule associated protein tau): ExTRI2; PMID 20067632
- MARK4 (microtubule affinity regulating kinase 4): ExTRI2; PMID 26519933
- NCK1 (NCK adaptor protein 1): ExTRI2; PMID 18835251
- NPM1 (nucleophosmin 1): ExTRI2; PMID 12882984
- PRRT2 (proline rich transmembrane protein 2): ExTRI2; PMID 28869834
- SOCS3 (suppressor of cytokine signaling 3): ExTRI2; PMID 31238931
- SOX9 (SRY-box transcription factor 9): ExTRI2; PMID 23180319
- SPHK1 (sphingosine kinase 1): ExTRI2; PMID 32801355
- TARBP2 (TARBP2 subunit of RISC loading complex): ExTRI2; PMID 11438532
- XBP1 (X-box binding protein 1): ExTRI2; PMID 27373828
